ULP2 (SGD:S000001293)
Organism: Saccharomyces cerevisiae S288C
Type: Gene Ontology causal activity model

Annotated activities:
- ULP2 has cysteine-type peptidase activity [direct assay: PMID 10713161]
- ULP2 has deSUMOylase activity [direct assay: PMID 10713161]
- ULP2 acts in protein desumoylation [mutant phenotype: PMID 10713161]
- ULP2 acts in plasmid maintenance [mutant phenotype: PMID 11333221]
- ULP2 acts in chromosome condensation [mutant phenotype: PMID 11333221]
- ULP2 acts in mitotic spindle assembly checkpoint signaling [mutant phenotype: PMID 10713162]
- ULP2 has transcription elongation factor activity [direct assay: PMID 31313851]
Other statements:
- ULP2 (located in nucleus) [direct assay: PMID 10713161]